ACHE: pathway-derived functional interactions
Reactome functional interaction network. Organism: Homo sapiens.

- ACHE is acted on by [expression control] ATF1, CREB1, EGR1, TFAP2A.